CSL4 (SGD:S000005176)
GO-CAM causal activity model. Organism: Saccharomyces cerevisiae S288C.

Annotated activities:
- CSL4 acts in exonucleolytic trimming to generate mature 3'-end of 5.8S rRNA from tricistronic rRNA transcript (SSU-rRNA, 5.8S rRNA, LSU-rRNA) [mutant phenotype: PMID 10508172]
- CSL4 acts in nuclear polyadenylation-dependent rRNA catabolic process [mutant phenotype: PMID 10465791]
- CSL4 has no recorded molecular function [no data found: GO_REF:0000015]
- CSL4 acts in nuclear-transcribed mRNA catabolic process [genetic interaction: PMID 11027292]
- CSL4 acts in TRAMP-dependent tRNA surveillance pathway [direct assay: PMID 15828860]
- CSL4 acts in nuclear-transcribed mRNA catabolic process, non-stop decay [mutant phenotype: PMID 11910110]
- CSL4 acts in mRNA processing [mutant phenotype: PMID 27385342]
Other statements:
- CSL4 (located in cytoplasm) [direct assay: PMID 11027292]
- CSL4 (located in nucleus) [direct assay: PMID 11027292]
- CSL4 (part of cytoplasmic exosome (RNase complex)) [direct assay: PMID 19046973]
- CSL4 (part of nuclear exosome (RNase complex)) [direct assay: PMID 10465791]
- cytoplasmic exosome (RNase complex)
- exonucleolytic trimming to generate mature 3'-end of 5.8S rRNA from tricistronic rRNA transcript (SSU-rRNA, 5.8S rRNA, LSU-rRNA)
- nuclear exosome (RNase complex)